ARRB1: innate immunity interactions
Curated in InnateDB. Organism: Homo sapiens.

- ARRB1 interacts with GNMT (physical association). pull down, epithelial cell, embryonic kidney cell line, PMID 21988832; coimmunoprecipitation, epithelial cell, embryonic kidney cell line, PMID 21988832; affinity chromatography technology, PMID 21988832
- ARRB1 interacts with ITCH (physical association). coimmunoprecipitation, epithelial cell, embryonic kidney cell line, PMID 17947233; affinity chromatography technology, PMID 18544533
- ARRB1 interacts with MAPK9 (physical association). two hybrid, PMID 25416956
- ARRB1 interacts with NFKBIA (physical association). anti tag coimmunoprecipitation, epithelial cell, cervical cancer cell line, PMID 15173580; two hybrid, PMID 15125834; two hybrid, PMID 15173580
- ARRB1 interacts with SLC9A1 (physical association). affinity chromatography technology, PMID 20855896; anti bait coimmunoprecipitation, epithelial cell, embryonic kidney cell line, PMID 20855896
- ARRB1 physically interacts with CHUK (physical interaction). anti tag coimmunoprecipitation, epithelial cell, cervical cancer cell line, PMID 15173580
- ARRB1 physically interacts with MAP2K3 (physical interaction). coimmunoprecipitation, leukocyte, blood, PMID 16709866; fluorescent resonance energy transfer, PMID 16709866
- ARRB1 physically interacts with MAPK14 (physical interaction). coimmunoprecipitation, leukocyte, blood, PMID 16709866
- ARRB1 physically interacts with PTAFR (physical interaction). coimmunoprecipitation, leukocyte, blood, PMID 16709866; fluorescent resonance energy transfer, leukocyte, blood, PMID 16709866
- CLTC physically interacts with ARRB1 (physical interaction). coimmunoprecipitation, leukocyte, blood, PMID 16709866; fluorescent resonance energy transfer, leukocyte, blood, PMID 16709866
- EGR1 interacts with ARRB1 (physical association; ARRB1 dna). chromatin immunoprecipitation assay, lymphocyte, chronic myeloid leukemia cell line, PMID 20690147
- IKBKB physically interacts with ARRB1 (physical interaction). anti tag coimmunoprecipitation, epithelial cell, cervical cancer cell line, PMID 15173580
- MAP3K14 physically interacts with ARRB1 (physical interaction). anti tag coimmunoprecipitation, epithelial cell, cervical cancer cell line, PMID 15173580
- STAM interacts with ARRB1 (physical association). pull down, epithelial cell, embryonic kidney cell line, PMID 20505072; affinity chromatography technology, PMID 20505072
- TRAF6 physically interacts with ARRB1 (physical interaction). coimmunoprecipitation, kidney cell line, PMID 16378096